Ttc3 (MGI:MGI:1276539)
Organism: Mus musculus
Type: Gene Ontology causal activity model

Annotated activities:
- Ttc3 acts causally upstream of or within cell differentiation (results in acquisition of features of neuron) [PMID 17488780]
- Ttc3 has protein binding [PMID 17488780]
Other statements:
- Ttc3 (located in vacuole) [PMID 17488780]